YKE4 (SGD:S000001285)
Organism: Saccharomyces cerevisiae S288C
Type: Gene Ontology causal activity model

Annotated activities:
- YKE4 acts in zinc ion transport [mutant phenotype: PMID 16760462]
- YKE4 has zinc ion binding [automatically integrated combinatorial: PMID 30358795]
- YKE4 has zinc ion transmembrane transporter activity [mutant phenotype: PMID 16760462]
Other statements:
- YKE4 (located in endoplasmic reticulum) [direct assay: PMID 16760462]